Interplay between Finasteride-Induced Androgen Imbalance, Endoplasmic Reticulum Stress, Oxidative Stress, and Liver Disorders in Paternal and Filial Generation
The Interplay between Finasteride-Induced Androgen Imbalance, Endoplasmic Reticulum Stress, Oxidative Stress, and Liver Disorders in Paternal and Filial Generation. Sylwia Rzeszotek, et al. Biomedicines. 2022 Nov;10(11):2725. PMC9687381, F1

Androgen receptors can modulate the splicing of XBP1s via the ERN1 pathway, which in response activates UPR signaling. We propose that Fin treatment in the paternal generation can also change the AR receptor balance in mature filial generation. (Upper panel) Effects of Fin in the paternal generation. (Lower panel) Effects of treatment of the paternal generation with Fin in mature filial generation. AR—androgen receptor; Fin—finasteride; XBP1s—X-box binding protein 1 (spliced), XBP1u—X-box binding protein 1 (unspliced), ERN1—endoplasmic reticulum-to-nucleus signaling 1, UPR—unfolded protein response.
